ME1 (Homo sapiens): relations recorded in Recon X
The pairs below are inferred automatically from reactions and complexes. Any citations are for those, not for the pair itself.

ME1 catalyses a step that follows the step catalysed by ABCD1 [PMID 1993674, 14598172]; FASN [PMID 1993674, 4424886, 4441366, 5099217, 8329439, 10585886 and 3 more]; FH [PMID 409634, 1993674, 16774737, 17111171, 17111172]; MDH1 [PMID 1935931, 1993674, 2775751, 3052244, 6625603, 7757881 and 10 more]; MDH1B [PMID 1993674, 9933076, 15565635]; MDH2 [PMID 1993674, 9933076, 15565635, 20167786]; SLC25A10 [PMID 1935931, 1993674, 4441366, 7757881, 10585886, 14596586 and 5 more]; SLC25A11 [PMID 1993674, 14598172].
ME1 catalyses a step that precedes the step catalysed by ALDH4A1 [PMID 454616, 1993674, 2088925, 15663181]; APRT [PMID 6014, 20958, 1993674, 4383524, 4391087, 7107625 and 4 more]; CAD [PMID 1993674, 6469715, 10347152]; CTPS1 [PMID 1296212, 1993674, 3003500, 4762917, 4797019, 4822504 and 2 more]; CTPS2 [PMID 1296212, 1993674, 3003500, 4762917, 4797019, 4822504 and 2 more]; DLD [PMID 1993674, 12372595, 16436377]; GPT [PMID 1931970, 1935931, 1993674, 7757881, 9119391, 11863375 and 4 more]; GPT2 [PMID 1993674, 11863375]; HPRT1 [PMID 6014, 20958, 1993674, 4383524, 4391087, 7107625 and 4 more]; LDHA [PMID 1935931, 1993674, 1996957, 2440048, 3435492, 7757881 and 12 more]; LDHAL6A [PMID 1935931, 1993674, 1996957, 2440048, 3435492, 7757881 and 10 more]; LDHAL6B [PMID 1993674, 2440048, 11377399, 15240094]; LDHB [PMID 1935931, 1993674, 1996957, 2440048, 3435492, 7757881 and 10 more]; LDHD [PMID 1993674, 11955284, 12127981]; NME1 [PMID 1296212, 1993674, 3003500, 4762917, 4797019, 4822504 and 4 more]; NME1-NME2 [PMID 1296212, 1993674, 3003500, 4762917, 4797019, 4822504 and 4 more]; NME2 [PMID 1296212, 1993674, 3003500, 4762917, 4797019, 4822504 and 4 more]; NME3 [PMID 1296212, 1993674, 3003500, 4762917, 4797019, 4822504 and 4 more]; NME4 [PMID 1296212, 1993674, 3003500, 4762917, 4797019, 4822504 and 4 more]; NME5 [PMID 1296212, 1993674, 3003500, 4762917, 4797019, 4822504 and 4 more]; NME6 [PMID 1296212, 1993674, 3003500, 4762917, 4797019, 4822504 and 4 more]; NME7 [PMID 1296212, 1993674, 3003500, 4762917, 4797019, 4822504 and 4 more]; PC [PMID 1993674, 6548474]; PDHA1 [PMID 1993674, 12372595, 16436377]; PDHA2 [PMID 1993674, 12372595, 16436377].
ME1 catalyses a step that precedes the step catalysed by PDHB [PMID 1993674, 12372595, 16436377]; PDHX [PMID 1993674, 12372595, 16436377]; PKLR [PMID 1296212, 1993674, 3003500, 4762917, 4797019, 4822504 and 4 more]; PKM [PMID 1296212, 1993674, 3003500, 4762917, 4797019, 4822504 and 4 more]; SLC16A3 [PMID 1993674, 7835905, 8476015, 9425115, 9508842, 9649795 and 5 more]; SLC16A7 [PMID 1993674, 7835905, 8476015, 9425115, 9508842, 9649795 and 6 more]; SLC7A6 [PMID 1993674, 12739169]; SLC7A9 [PMID 1993674, 12739169]; UEVLD [PMID 1993674, 2440048, 11377399, 15240094].
ME1 controls consumption of (S)-malate(2-) [PMID 1935931, 1993674, 7757881, 14596586, 23284632, 24998673 and 1 more].
ME1 controls production of pyruvate [PMID 1935931, 1993674, 7757881, 14596586, 23284632, 24998673 and 1 more].